3-methyladenine (part 3 of 4)
Homo sapiens, Comparative Toxicogenomics Database, MeSH C025946

- 3-methyladenine promotes the reaction [butein results in increased apoptotic process], in Bone and Bones, Cell Line, Tumor (PMID 35130734)
- 3-methyladenine promotes the reaction [chromium hexavalent ion results in increased apoptotic process], in A549 Cells (PMID 30416085)
- 3-methyladenine promotes the reaction [cryptotanshinone affects apoptotic process], in Colon, Cell Line, Tumor (PMID 28600121)
- 3-methyladenine promotes the reaction [Fenretinide results in increased apoptotic process], in HeLa Cells (PMID 20637870)
- 3-methyladenine promotes the reaction [Fluorouracil results in increased apoptotic process], in HT29 Cells (PMID 19116755)
- 3-methyladenine promotes the reaction [Miconazole results in increased apoptotic process], in Urinary Bladder, Cell Line, Tumor (PMID 32981224)
- 3-methyladenine promotes the reaction [olaquindox results in increased apoptotic process], in Hep G2 Cells (PMID 25042557)
- 3-methyladenine promotes the reaction [SC-66 compound results in increased apoptotic process], in Urinary Bladder, Cell Line, Tumor (PMID 37741534)
- 3-methyladenine promotes the reaction [sepantronium results in increased apoptotic process], in K562 Cells (PMID 31837377)
- 3-methyladenine promotes the reaction [[TNFSF10 protein results in increased susceptibility to Apigenin] which results in increased apoptotic process], in Liver, Cell Line, Tumor (PMID 29247770)
- 3-methyladenine promotes the reaction [tris(1,3-dichloro-2-propyl)phosphate results in increased apoptotic process], in Neurons, Cell Line, Tumor (PMID 28025121)
- 3-methyladenine promotes the reaction [vandetanib results in increased apoptotic process], in Brain, Cell Line, Tumor (PMID 23799852)
- 3-methyladenine promotes the reaction [Vorinostat results in increased apoptotic process], in Myeloid Cells, Cell Line, Tumor (PMID 17495516)
- [3-methyladenine results in increased cellular response to cisplatin] which results in increased apoptotic process, in A549 Cells (PMID 36336710)
- [3-methyladenine results in increased susceptibility to Imatinib Mesylate] which results in increased apoptotic process, in K562 Cells (PMID 29890129)
- benzyloxycarbonyl-isoleucyl-glutamyl-threonyl-aspartic acid fluoromethyl ketone inhibits the reaction [3-methyladenine promotes the reaction [ABT-737 promotes the reaction [Celecoxib results in increased apoptotic process]]], in HT29 Cells (PMID 20104024)
- 3-methyladenine inhibits the reaction [[Curcumin affects regulation of autophagosome maturation] which results in increased autolysosome], in Thyroid Gland, Cell Line, Tumor (PMID 34634291)
- 3-methyladenine inhibits the reaction [Sevoflurane results in increased autolysosome], in Neurons, Cell Line, Tumor (PMID 35472370)
- 3-methyladenine inhibits the reaction [Resveratrol affects autophagic cell death], in Lung, Cell Line, Tumor (PMID 23680031)
- 3-methyladenine inhibits the reaction [salvin results in increased autophagic cell death], in Hep G2 Cells (PMID 25178877)
- 3-methyladenine inhibits the reaction [Sevoflurane results in increased autophagosome], in Neurons, Cell Line, Tumor (PMID 35472370)
- 3-methyladenine inhibits the reaction [Cadmium Chloride results in increased autophagosome assembly], in A549 Cells, Cytoplasm (PMID 29179951)
- 3-methyladenine inhibits the reaction [Fingolimod Hydrochloride results in increased autophagosome assembly], in Brain, Cell Line, Tumor (PMID 25939952)
- 3-methyladenine inhibits the reaction [Arsenic Trioxide results in increased autophagosome organization], in Blood, Cell Line, Tumor (PMID 25110043)
- 3-methyladenine inhibits the reaction [[Resveratrol co-treated with TNF protein] results in increased autophagosome organization], in Human Umbilical Vein Endothelial Cells (PMID 24145604)
- 3-methyladenine inhibits the reaction [1-nitropyrene results in increased autophagy], in Bronchi, Epithelial Cells (PMID 29078374)
- 3-methyladenine inhibits the reaction [3,7-dioxolanosta-8,24-dien-26-oic acid results in increased autophagy], in A549 Cells (PMID 31874162)
- 3-methyladenine inhibits the reaction [3,7-dioxolanosta-8,24-dien-26-oic acid results in increased autophagy], in Lung, Cell Line, Tumor (PMID 31874162)
- 3-methyladenine inhibits the reaction [Arsenic Trioxide results in increased autophagy], in T-Lymphocytes, Cell Line, Tumor (PMID 16882451)
- 3-methyladenine inhibits the reaction [beta-lapachone results in increased autophagy], in Colon, Cell Line, Tumor (PMID 38218311)
- 3-methyladenine inhibits the reaction [Bismuth analog results in increased autophagy], in HEK293 Cells (PMID 28445739)
- 3-methyladenine inhibits the reaction [bisphenol A results in increased autophagy], in Spleen, B-Lymphocytes, Cell Line (PMID 37257343)
- 3-methyladenine inhibits the reaction [Bortezomib results in increased autophagy], in Human Umbilical Vein Endothelial Cells (PMID 19917281)
- 3-methyladenine inhibits the reaction [Butyric Acid results in increased autophagy], in HCT116 Cells (PMID 26784903)
- 3-methyladenine inhibits the reaction [Butyric Acid results in increased autophagy], in HT29 Cells (PMID 26784903)
- 3-methyladenine inhibits the reaction [Calcitriol results in increased autophagy], in Monocytes, Cell Line, Tumor (PMID 19748465)
- 3-methyladenine inhibits the reaction [Calcitriol results in increased autophagy], in Monocytes, Cells, Cultured (PMID 19748465)
- 3-methyladenine inhibits the reaction [Cannabidiol results in increased autophagy], in Placenta, Trophoblasts, Cell Line, Transformed (PMID 34302491)
- 3-methyladenine inhibits the reaction [[Cannabidiol results in increased autophagy] which results in increased protein lipidation], in Placenta, Trophoblasts, Cell Line, Transformed (PMID 34302491)
- 3-methyladenine inhibits the reaction [Capsaicin results in increased autophagy], in Breast, Cell Line, Tumor (PMID 20371669)
- 3-methyladenine inhibits the reaction [Celecoxib results in increased autophagy], in HT29 Cells (PMID 20104024)
- 3-methyladenine inhibits the reaction [Fenretinide results in increased autophagy], in HeLa Cells (PMID 20637870)
- 3-methyladenine inhibits the reaction [flubendazole results in increased autophagy], in Melanocytes, Cell Line, Tumor (PMID 32652169)
- 3-methyladenine inhibits the reaction [flubendazole results in increased autophagy], in Melanocytes, Tumor Cells, Cultured (PMID 32652169)
- 3-methyladenine inhibits the reaction [[Gemcitabine co-treated with 1-(2,3-dichlorobenzoyl)-5-methoxy-2-methyl-(2-(mopholin-4-yl)ethyl)-1H-indole] results in increased autophagy], in Pancreas, Cell Line, Tumor (PMID 21525939)
- 3-methyladenine inhibits the reaction [[Gemcitabine co-treated with arachidonylcyclopropylamide] results in increased autophagy], in Pancreas, Cell Line, Tumor (PMID 21525939)
- 3-methyladenine inhibits the reaction [[Gemcitabine co-treated with Rimonabant] results in increased autophagy], in Pancreas, Cell Line, Tumor (PMID 21525939)
- 3-methyladenine inhibits the reaction [Minocycline results in increased autophagy], in Nervous System, Cell Line, Tumor (PMID 21079420)
- 3-methyladenine inhibits the reaction [Oligopeptides analog results in increased autophagy], in Neuroglia, Cell Line, Tumor (PMID 24875536)
- 3-methyladenine inhibits the reaction [Resveratrol results in increased autophagy], in Astrocytes, Cell Line, Tumor (PMID 23522185)
- 3-methyladenine inhibits the reaction [Resveratrol results in increased autophagy], in Astrocytes, Tumor Cells, Cultured (PMID 23522185)
- 3-methyladenine inhibits the reaction [Rosiglitazone results in increased autophagy], in Adrenal Cortex, Cell Line, Tumor (PMID 21376716)
- 3-methyladenine inhibits the reaction [rottlerin results in increased autophagy], in Pancreas, Neoplastic Stem Cells, Cells, Cultured (PMID 22902833)
- 3-methyladenine inhibits the reaction [Sevoflurane results in increased autophagy], in Neurons, Cell Line, Tumor (PMID 35472370)
- 3-methyladenine inhibits the reaction [Sirolimus results in increased autophagy], in Aorta, Endothelial Cells, Cells, Cultured (PMID 19815708)
- 3-methyladenine inhibits the reaction [sodium arsenite results in increased autophagy], in Hepatic Stellate Cells, Cell Line, Transformed (PMID 38477077)
- 3-methyladenine inhibits the reaction [Temozolomide results in increased autophagy], in Astrocytes, Cell Line, Tumor (PMID 23522185)
- 3-methyladenine inhibits the reaction [Temozolomide results in increased autophagy], in Astrocytes, Tumor Cells, Cultured (PMID 23522185)
- 3-methyladenine inhibits the reaction [tris(1,3-dichloro-2-propyl)phosphate results in increased autophagy], in Neurons, Cell Line, Tumor (PMID 28025121)
- 3-methyladenine promotes the reaction [Deoxyglucose results in increased autophagy], in Pancreas, Cell Line, Tumor (PMID 20593179)
- 3-methyladenine promotes the reaction [Deoxyglucose results in increased autophagy], in Mammary Glands, Human, Cell Line, Tumor (PMID 20593179)
- 3-methyladenine results in decreased autophagy, in HT29 Cells (PMID 16990266)
- 3-methyladenine results in decreased autophagy, in Neurons, Cell Line, Tumor (PMID 19628769)
- 3-methyladenine results in decreased autophagy, in Bone Marrow, Myeloid Cells, Cell Line, Tumor (PMID 20574048)
- 3-methyladenine results in decreased autophagy, in Dermis, Fibroblasts, Cells, Cultured (PMID 25017139)
- 3-methyladenine results in decreased autophagy, in Hep G2 Cells (PMID 25078063)
- [3-methyladenine results in increased susceptibility to Imatinib Mesylate] which results in increased autophagy, in K562 Cells (PMID 29890129)
- [Taurine co-treated with 3-methyladenine] inhibits the reaction [1-nitropyrene results in increased autophagy], in Bronchi, Epithelial Cells (PMID 29078374)
- 3-methyladenine inhibits the reaction [sodium arsenite results in increased cell-cell adhesion], in Hepatic Stellate Cells, Cell Line, Transformed (PMID 38477077)
- 3-methyladenine inhibits the reaction [epigallocatechin gallate results in decreased cell chemotaxis], in Kidney, Cell Line, Tumor (PMID 39313106)
- 3-methyladenine inhibits the reaction [Hydrogen Peroxide results in decreased cell chemotaxis], in Placenta, Cell Line, Transformed (PMID 32043704)
- 3-methyladenine affects the reaction [morphinone results in increased cell death] (PMID 17094451)
- 3-methyladenine inhibits the reaction [Arsenic Trioxide results in increased cell death], in Bone and Bones, Cell Line, Tumor (PMID 29307831)
- 3-methyladenine inhibits the reaction [cryptotanshinone results in increased cell death], in Colon, Cell Line, Tumor (PMID 28600121)
- 3-methyladenine inhibits the reaction [Diosgenin inhibits the reaction [alpha-Chlorohydrin results in increased cell death]], in HEK293 Cells (PMID 35149085)
- 3-methyladenine inhibits the reaction [Patulin results in increased cell death], in Hep G2 Cells (PMID 29604266)
- 3-methyladenine inhibits the reaction [Rotenone results in increased cell death], in Cell Line, Tumor (PMID 27133439)
- 3-methyladenine promotes the reaction [BO-1012 results in increased cell death], in HeLa Cells (PMID 24823293)
- 3-methyladenine promotes the reaction [morusin results in increased cell death], in Ovary, Epithelial Cells, Cell Line, Tumor (PMID 29421517)
- 3-methyladenine results in increased cell death, in Urinary Bladder, Cell Line, Tumor (PMID 26853465)
- 3-methyladenine results in increased cell death, in HEK293 Cells (PMID 35149085)
- [Minocycline co-treated with 3-methyladenine] results in increased cell death, in Nervous System, Cell Line, Tumor (PMID 21079420)
- 3-methyladenine inhibits the reaction [Cadmium Chloride results in increased cell growth], in A549 Cells (PMID 29179951)
- 3-methyladenine inhibits the reaction [Potassium Iodide results in decreased cell growth], in Neurons, Cell Line, Tumor (PMID 29923297)
- 3-methyladenine inhibits the reaction [sulphoraphene results in decreased cell growth], in Blood, Cell Line, Tumor (PMID 29247643)
- 3-methyladenine promotes the reaction [Biological Products results in decreased cell growth], in K562 Cells (PMID 30465897)
- [3-methyladenine results in increased susceptibility to Imatinib Mesylate] which results in decreased cell growth, in K562 Cells (PMID 29890129)
- benzyloxycarbonyl-valyl-alanyl-aspartic acid analog promotes the reaction [3-methyladenine inhibits the reaction [sulphoraphene results in decreased cell growth]], in Blood, Cell Line, Tumor (PMID 29247643)
- 3-methyladenine promotes the reaction [Acrolein results in decreased cell migration], in Human Umbilical Vein Endothelial Cells (PMID 30205151)
- 3-methyladenine affects the reaction [Saponins results in decreased cell population proliferation], in MCF-7 Cells (PMID 28088315)
- 3-methyladenine affects the reaction [Saponins results in decreased cell population proliferation], in Breast, Cell Line, Tumor (PMID 28088315)
- 3-methyladenine inhibits the reaction [(1,2-bis(1,2-benzisoselenazolone-3(2H)-ketone))ethane promotes the reaction [Sodium Selenite results in decreased cell population proliferation]], in A549 Cells (PMID 28757135)
- 3-methyladenine inhibits the reaction [allyl sulfide results in decreased cell population proliferation], in Hep G2 Cells (PMID 37209385)
- 3-methyladenine inhibits the reaction [beta-ionone results in decreased cell population proliferation], in Kidney, Cell Line, Tumor (PMID 36843289)
- 3-methyladenine inhibits the reaction [divinyl sulfone analog results in decreased cell population proliferation], in Neuroglia, Cell Line, Tumor (PMID 24875536)
- 3-methyladenine inhibits the reaction [gingerol inhibits the reaction [Hydrogen Peroxide results in decreased cell population proliferation]], in Human Umbilical Vein Endothelial Cells (PMID 27451028)
- 3-methyladenine inhibits the reaction [Morpholines analog results in decreased cell population proliferation], in Neuroglia, Cell Line, Tumor (PMID 24875536)
- 3-methyladenine inhibits the reaction [Oligopeptides analog results in decreased cell population proliferation], in Neuroglia, Cell Line, Tumor (PMID 24875536)
- 3-methyladenine inhibits the reaction [Sirolimus results in decreased cell population proliferation], in Aorta, Endothelial Cells, Cells, Cultured (PMID 19815708)
- 3-methyladenine inhibits the reaction [Sodium Selenite promotes the reaction [(1,2-bis(1,2-benzisoselenazolone-3(2H)-ketone))ethane results in decreased cell population proliferation]], in A549 Cells (PMID 28757135)
- 3-methyladenine promotes the reaction [allyl sulfide results in increased cell population proliferation], in Liver, Cell Line, Tumor (PMID 37209385)
- 3-methyladenine promotes the reaction [astin B results in decreased cell population proliferation], in Liver, Cell Line (PMID 25219577)
- 3-methyladenine promotes the reaction [flavokawain B results in decreased cell population proliferation], in Neurons, Cell Line, Tumor (PMID 30025493)
- 3-methyladenine promotes the reaction [Fluorouracil results in decreased cell population proliferation], in Colon, Cell Line, Tumor (PMID 19816940)
- 3-methyladenine promotes the reaction [Lipopolysaccharides results in decreased cell population proliferation], in Lung, Cell Line, Tumor (PMID 28245985)
- 3-methyladenine results in decreased cell population proliferation, in MCF-7 Cells (PMID 28088315)
- 3-methyladenine results in decreased cell population proliferation, in Breast, Cell Line, Tumor (PMID 28088315)
- 3-methyladenine inhibits the reaction [sodium arsenite results in increased cell projection morphogenesis], in Hepatic Stellate Cells, Cell Line, Transformed (PMID 38477077)
- 3-methyladenine inhibits the reaction [[beta-lapachone affects cellular iron ion homeostasis] which results in increased abundance of Iron], in Colon, Cell Line, Tumor (PMID 38218311)
- 3-methyladenine inhibits the reaction [[Polystyrenes results in increased abundance of Microplastics] which results in decreased cellular iron ion homeostasis], in Kidney, Cell Line (PMID 39532264)
- 3-methyladenine inhibits the reaction [3,4-dimethylmethcathinone results in decreased cellular metabolic process], in Neurons, Cell Line, Tumor (PMID 32382956)
- 3-methyladenine inhibits the reaction [allyl sulfide results in decreased cellular metabolic process], in Hep G2 Cells (PMID 37209385)
- 3-methyladenine inhibits the reaction [allyl sulfide results in decreased cellular metabolic process], in Liver, Cell Line, Tumor (PMID 37209385)
- 3-methyladenine inhibits the reaction [Artesunate results in decreased cellular metabolic process], in Urinary Bladder, Cell Line, Tumor (PMID 33002460)
- 3-methyladenine inhibits the reaction [bisphenol AF results in decreased cellular metabolic process], in Blood Platelets (PMID 33662508)
- 3-methyladenine inhibits the reaction [bisphenol A results in decreased cellular metabolic process], in Dermis, Fibroblasts, Cells, Cultured (PMID 34439521)
- 3-methyladenine inhibits the reaction [Cadmium Chloride results in decreased cellular metabolic process], in Kidney Tubules, Proximal, Epithelial Cells, Cell Line (PMID 33127495)
- 3-methyladenine inhibits the reaction [[Cadmium Chloride results in increased abundance of Cadmium] which results in increased cellular metabolic process], in A549 Cells (PMID 36336208)
- 3-methyladenine inhibits the reaction [[Cadmium Chloride results in increased abundance of Cadmium] which results in increased cellular metabolic process], in Embryo, Mammalian, Lung, Fibroblasts, Cell Line (PMID 36336208)
- 3-methyladenine inhibits the reaction [Cannabidiol results in decreased cellular metabolic process], in Placenta, Trophoblasts, Cell Line, Transformed (PMID 34302491)
- 3-methyladenine inhibits the reaction [Diosgenin inhibits the reaction [alpha-Chlorohydrin results in decreased cellular metabolic process]], in HEK293 Cells (PMID 35149085)
- 3-methyladenine inhibits the reaction [dorsomorphin promotes the reaction [Sirolimus results in decreased cellular metabolic process]], in U937 Cells (PMID 31900833)
- 3-methyladenine inhibits the reaction [dorsomorphin results in decreased cellular metabolic process], in U937 Cells (PMID 31900833)
- 3-methyladenine inhibits the reaction [Doxorubicin results in decreased cellular metabolic process], in Myocytes, Cardiac, Cell Line (PMID 37062353)
- 3-methyladenine inhibits the reaction [ginsenoside Rg3 inhibits the reaction [Cisplatin results in decreased cellular metabolic process]], in Kidney Tubules, Cell Line (PMID 34423507)
- 3-methyladenine inhibits the reaction [Hydrogen Peroxide results in decreased cellular metabolic process], in Placenta, Cell Line, Transformed (PMID 32043704)
- 3-methyladenine inhibits the reaction [Nitroprusside results in decreased cellular metabolic process], in HeLa Cells (PMID 31066958)
- 3-methyladenine inhibits the reaction [Promethazine results in decreased cellular metabolic process], in K562 Cells (PMID 31682805)
- 3-methyladenine inhibits the reaction [Quercetin results in decreased cellular metabolic process], in Tongue, Cell Line, Tumor (PMID 40009568)
- 3-methyladenine inhibits the reaction [sepantronium results in decreased cellular metabolic process], in K562 Cells (PMID 31837377)
- 3-methyladenine inhibits the reaction [sepantronium results in decreased cellular metabolic process], in Bone Marrow, Cell Line, Tumor (PMID 31837377)
- 3-methyladenine inhibits the reaction [Sirolimus promotes the reaction [dorsomorphin results in decreased cellular metabolic process]], in U937 Cells (PMID 31900833)
- 3-methyladenine promotes the reaction [2-(4-iodo-2,5-dimethoxyphenyl)-N-(2-methoxybenzyl)ethanamine results in decreased cellular metabolic process], in Neurons, Cell Line, Tumor (PMID 39956257)
- 3-methyladenine promotes the reaction [4-iodo-2,5-dimethoxy-beta-phenethylamine results in decreased cellular metabolic process], in Neurons, Cell Line, Tumor (PMID 39956257)
- 3-methyladenine promotes the reaction [Alpha-Amanitin results in decreased cellular metabolic process], in HeLa Cells (PMID 37329965)
- 3-methyladenine promotes the reaction [bisphenol A results in decreased cellular metabolic process], in Spleen, B-Lymphocytes, Cell Line (PMID 37257343)
- 3-methyladenine promotes the reaction [butein results in decreased cellular metabolic process], in Bone and Bones, Cell Line, Tumor (PMID 35130734)
- 3-methyladenine promotes the reaction [Curcumin results in decreased cellular metabolic process], in Thyroid Gland, Cell Line, Tumor (PMID 34634291)
- 3-methyladenine promotes the reaction [flavokawain B results in decreased cellular metabolic process], in Neurons, Cell Line, Tumor (PMID 30025493)
- 3-methyladenine promotes the reaction [Luteolin results in decreased cellular metabolic process], in Colon, Cell Line, Tumor (PMID 32268164)
- 3-methyladenine promotes the reaction [Miconazole results in decreased cellular metabolic process], in Urinary Bladder, Cell Line, Tumor (PMID 32981224)
- 3-methyladenine promotes the reaction [SC-66 compound results in decreased cellular metabolic process], in Urinary Bladder, Cell Line, Tumor (PMID 37741534)
- 3-methyladenine promotes the reaction [Sevoflurane results in decreased cellular metabolic process], in Neurons, Cell Line, Tumor (PMID 35472370)
- 3-methyladenine promotes the reaction [Silybin results in decreased cellular metabolic process], in Hep G2 Cells (PMID 34053323)
- 3-methyladenine promotes the reaction [Silybin results in decreased cellular metabolic process], in Hepatocytes, Cell Line, Tumor (PMID 34053323)
- 3-methyladenine promotes the reaction [tris(1,3-dichloro-2-propyl)phosphate results in decreased cellular metabolic process], in Neurons, Cell Line, Tumor (PMID 28025121)
- 3-methyladenine results in decreased cellular metabolic process, in Colon, Cell Line, Tumor (PMID 32268164)
- 3-methyladenine results in decreased cellular metabolic process, in Kidney Tubules, Cell Line (PMID 34423507)
- 3-methyladenine results in decreased cellular metabolic process, in Thyroid Gland, Cell Line, Tumor (PMID 34634291)
- 3-methyladenine results in decreased cellular metabolic process, in HCT116 Cells (PMID 35690101)
- [3-methyladenine results in increased cellular response to cisplatin] which results in decreased cellular metabolic process, in A549 Cells (PMID 36336710)
- 3-methyladenine inhibits the reaction [sulforaphane results in decreased cellular response to blue light], in Retinal Pigment Epithelium, Cell Line (PMID 33894213)
- 3-methyladenine inhibits the reaction [[sulforaphane results in decreased cellular response to blue light] which results in decreased negative regulation of cell population proliferation], in Retinal Pigment Epithelium, Cell Line (PMID 33894213)
- 3-methyladenine results in increased cellular response to blue light, in Retinal Pigment Epithelium, Cell Line (PMID 33894213)
- [3-methyladenine results in increased cellular response to blue light] which results in increased negative regulation of cell population proliferation, in Retinal Pigment Epithelium, Cell Line (PMID 33894213)
- 3-methyladenine results in increased cellular response to cisplatin, in A549 Cells (PMID 36336710)
- 3-methyladenine inhibits the reaction [[[Cisplatin results in increased cellular response to xenobiotic stimulus] which results in increased release from viral latency] which results in increased viral DNA genome replication], in Hep G2 Cells (PMID 30550853)
- 3-methyladenine inhibits the reaction [flavokawain B results in increased cellular senescence], in Neurons, Cell Line, Tumor (PMID 30025493)
- 3-methyladenine promotes the reaction [[1,3-dichloro-2-propanol affects cholesterol metabolic process] which results in increased abundance of Cholesterol], in Hep G2 Cells (PMID 33581215)
- 3-methyladenine inhibits the reaction [Cannabidiol results in increased cysteine-type endopeptidase activity], in Placenta, Trophoblasts, Cell Line, Transformed (PMID 34302491)
- 3-methyladenine inhibits the reaction [Arsenic Trioxide results in decreased glucose import], in Hep G2 Cells (PMID 30362509)
- 3-methyladenine inhibits the reaction [[sodium arsenite affects glucose import] which results in decreased uptake of Glucose], in Hep G2 Cells (PMID 38734222)
- 3-methyladenine inhibits the reaction [[[Cadmium Chloride results in increased abundance of Cadmium] which results in increased glucose transmembrane transport] which results in increased uptake of Glucose], in A549 Cells (PMID 39427783)
- [sodium arsenite affects heterocycle metabolic process] which results in increased abundance of 3-methyladenine, in Hep G2 Cells (PMID 38734222)
- 3-methyladenine promotes the reaction [[Mitoxantrone affects import into cell] which results in decreased uptake of Neutral Red], in Myocytes, Cardiac, Cell Line (PMID 36216988)
- 3-methyladenine results in decreased induction by virus of host autophagy, in Connective Tissue, Cell Line, Tumor (PMID 32273341)
- 3-methyladenine inhibits the reaction [Arsenic Trioxide results in increased lipid droplet disassembly], in Hepatic Stellate Cells, Cell Line (PMID 30677399)
- 3-methyladenine promotes the reaction [1,3-dichloro-2-propanol results in increased lipid droplet formation], in Hep G2 Cells (PMID 33581215)
- 3-methyladenine inhibits the reaction [Caffeine inhibits the reaction [2,2'-azobis(2-amidinopropane) results in increased lipid oxidation]], in Skin, Melanocytes, Cell Line, Tumor (PMID 30555576)
- 3-methyladenine inhibits the reaction [Caffeine inhibits the reaction [[2,2'-azobis(2-amidinopropane) results in increased lipid oxidation] which results in increased abundance of 4-hydroxy-2-nonenal]], in Skin, Melanocytes, Cell Line, Tumor (PMID 30555576)
